ModelSEED biochemistry: compounds

fendosal (cpd47089): formula C25H18NO3, charge -1, mass 380.422; SMILES O=C([O-])c1cc(-n2c(-c3ccccc3)cc3c2CCc2ccccc2-3)ccc1O; InChIKey HAWWPSYXSLJRBO-UHFFFAOYSA-M; synonyms 2-hydroxy-5-(2-phenyl-4,5-dihydro-3H-benzo[e]indol-3-yl)benzoic acid; 3-(3-carboxy-4-hydroxyphenyl)-2-phenyl-4,5-dihydro-3H-benz(e)indole; 5-(4,5-dihydro-2-phenyl-3H-benz(e)indol-3-yl)-2-hydroxybenzoic acid; 5-(4,5-dihydro-2-phenyl-3H-benzo[e]indol-3-yl)salicylic acid; Alnovin; HP 129; fendosalum; MetaCyc CPD-25114
azalomycin F3a (cpd47090): formula C55H93N3O17, charge 0, mass 1068.35; SMILES C/C1=C\C=C\[C@H](C)[C@@H](O)C[C@H](O)[C@@H](C)[C@H](O)CC[C@H](C)[C@@H](O)C[C@@]2(O)O[C@@H](C[C@@H](OC(=O)CC(=O)[O-])C[C@H](O)C[C@@H](O)C[C@H](O)/C(C)=C/C=C/[C@@H](C)[C@H]([C@@H](C)CCC/C=C/CCC[NH+]=C(N)N)OC1=O)C[C@@H](O)[C@@H]2O; InChIKey UVUPYXTUQSCQRV-DFIBHIQRSA-N; MetaCyc CPD-25992
(S)-carprofen (cpd47091): formula C15H11ClNO2, charge -1, mass 272.71; SMILES C[C@H](C(=O)[O-])c1ccc2c(c1)[nH]c1ccc(Cl)cc12; InChIKey PUXBGTOOZJQSKH-QMMMGPOBSA-M; synonyms (+)-carprofen; (2S)-2-(6-chloro-9H-carbazol-2-yl)propanoic acid; (S)-(+)-carprofen; (S)-2-(3-chloro-9H-carbazol-7-yl)propanoic acid; (S)-2-(6-chloro-9H-carbazol-2-yl)-propionic acid; (S)-6-chloro-alpha-methylcarbazole-2-acetic acid; MetaCyc CPD-25098
1-O-methyl-beta-D-glucose (cpd47092): MetaCyc CPD0-2668
zomepirac (cpd47093): formula C15H13ClNO3, charge -1, mass 290.726; SMILES Cc1cc(CC(=O)[O-])n(C)c1C(=O)c1ccc(Cl)cc1; InChIKey ZXVNMYWKKDOREA-UHFFFAOYSA-M; synonyms 5-(4-chlorobenzoyl)-1,4-dimethyl-1H-pyrrole-2-acetic acid; [5-(4-chlorobenzoyl)-1,4-dimethyl-1H-pyrrol-2-yl]acetic acid; MetaCyc CPD-25063
bumadizone calcium hemihydrate (cpd47094): formula C76H86Ca2N8O13, mass 1399.719; MetaCyc CPD-24878
(16R,19Z)-isositsirikine (cpd47095): formula C21H26N2O3, charge 0, mass 354.448; SMILES C/C=C1\CN2CCc3c([nH]c4ccccc34)[C@@H]2C[C@@H]1[C@H](CO)C(=O)OC; InChIKey RGXKJLTVROJBKZ-GUDANERBSA-N; MetaCyc CPD-21556; reaction: NADP + (16R,19Z)-isositsirikine <=> NADPH + H+ + Geissoschizine (rxn59857)
teriflunomide (cpd47096): formula C12H9F3N2O2, charge 0, mass 270.21; SMILES C/C(O)=C(\C#N)C(=O)Nc1ccc(C(F)(F)F)cc1; InChIKey UTNUDOFZCWSZMS-YFHOEESVSA-N; synonyms (2Z)-2-cyano-3-hydroxy-N-[4-(trifluoromethyl)phenyl]but-2-enamide; (Z)-2-cyano-alpha,alpha,alpha-trifluoro-3-hydroxy-p-crotonotoluidide; A 77-1726; A 771726; Aubagio; HMR 1726; HMR1726; teriflunomida; MetaCyc CPD-25195
(E)-3-tosylacrylonitrile (cpd47098): formula C10H9NO2S, charge 0, mass 207.247; SMILES Cc1ccc(S(=O)(=O)/C=C/C#N)cc1; InChIKey DOEWDSDBFRHVAP-KRXBUXKQSA-N; synonyms (2E)-3-[(4-methylphenyl)sulfonyl]acrylonitrile; (3E)3-(p-toluenesulfonyl)acrylonitrile; (E)-3-(4-methylphenylsulfonyl)-2-propenenenitrile; (E)-3-(p-toluenesulfonyl)acrylonitrile; BAY-11-7082; BAY-11-7821; BAY-117821; Bay-117082; MetaCyc CPD-25167
dexketoprofen (cpd47099): formula C16H13O3, charge -1, mass 253.277; SMILES C[C@H](C(=O)[O-])c1cccc(C(=O)c2ccccc2)c1; InChIKey DKYWVDODHFEZIM-NSHDSACASA-M; synonyms (+)-(S)-m-Benzoylhydratropic acid; (+)-3-Benzoylhydratropic acid; (+)-Ketoprofen; (2S)-2-(3-benzoylphenyl)propanoic acid; (S)-3-Benzoyl-alpha-methylbenzeneacetic acid; (S)-Ketoprofen; MetaCyc CPD-25151
aceclofenac (cpd47100): formula C16H12Cl2NO4, charge -1, mass 353.181; SMILES O=C([O-])COC(=O)Cc1ccccc1Nc1c(Cl)cccc1Cl; InChIKey MNIPYSSQXLZQLJ-UHFFFAOYSA-M; synonyms (2-{2-[(2,6-dichlorophenyl)amino]phenyl}acetoxy)acetic acid; 2-[(2',6'-dichlorophenyl)amino]phenylacetoxyacetic acid; 2-[(2,6-dichlorophenyl)amino]benzeneacetic acid carboxymethyl ester; 2-[(2,6-dichlorophenyl)amino]phenylacetoxyacetic acid; Cincofen; Clanza; Hifenac; PR-82/3; MetaCyc CPD-25133
SC560 (cpd47101): formula C17H12ClF3N2O, charge 0, mass 352.743; SMILES COc1ccc(-n2nc(C(F)(F)F)cc2-c2ccc(Cl)cc2)cc1; InChIKey PQUGCKBLVKJMNT-UHFFFAOYSA-N; synonyms 5-(4-chlorophenyl)-1-(4-methoxyphenyl)-3-(trifluoromethyl)-1H-pyrazole; 5-(4-chlorophenyl)-1-(4-methoxyphenyl)-3-trifluoromethylpyrazole; SC 560; SC-560; MetaCyc CPD-25111
nimesulide (cpd47102): formula C13H11N2O5S, charge -1, mass 308.308; SMILES CS(=O)(=O)[N-]c1ccc([N+](=O)[O-])cc1Oc1ccccc1; InChIKey URUKTPNBZFMDJW-UHFFFAOYSA-N; synonyms 4'-nitro-2'-phenoxymethanesulfonanilide; 4-NITRO-2-PHENOXYMETHANESULFONANILIDE; N-(4-nitro-2-phenoxyphenyl)methanesulfonamide; MetaCyc CPD-25095
propyphenazone (cpd47104): formula C14H18N2O, charge 0, mass 230.309; SMILES Cc1c(C(C)C)c(=O)n(-c2ccccc2)n1C; InChIKey PXWLVJLKJGVOKE-UHFFFAOYSA-N; synonyms 1,5-dimethyl-2-phenyl-4-(propan-2-yl)-1,2-dihydro-3H-pyrazol-3-one; 1-Phenyl-2,3-dimethyl-4-isopropyl-3-pyrazolin-5-one; 1-Phenyl-2,3-dimethyl-4-isopropylpyrazol-5-one; 4-Isopropyl-1,5-dimethyl-2-phenyl-1,2-dihydro-pyrazol-3-one; 4-Isopropylantipyrine; Isopropylantipyrine; Isopropylphenazone; propifenazona; MetaCyc CPD-25078
metiazinate (cpd47105): formula C15H12NO2S, charge -1, mass 270.325; SMILES CN1c2ccccc2Sc2ccc(CC(=O)[O-])cc21; InChIKey LMINNBXUMGNKMM-UHFFFAOYSA-M; synonyms (10-methyl-10H-phenothiazin-2-yl)acetic acid; (10-methyl-2-phenothiazinyl)acetic acid; 10-mMethylphenothiazine-2-acetic acid; 2-(10-methyl-2-phenothiazinyl)essigsaeure; N-methyl-3-phenothiazinylacetic acid; acide metiazinique; acido metiazinico; acidum metiazinicum; MetaCyc CPD-25060
[5-fluoro-1-(4-isopropylbenzylidene)-2-methylinden-3-yl]acetate (cpd47106): formula C22H20FO2, charge -1, mass 335.397; SMILES CC1=C(CC(=O)[O-])c2cc(F)ccc2/C1=C\c1ccc(C(C)C)cc1; InChIKey QCXBVGNDRYQVJO-GRSHGNNSSA-M; synonyms [5-fluoro-1-(4-isopropylbenzylidene)-2-methylinden-3-yl]acetic acid; MetaCyc CPD-24875
tolfenamate (cpd47107): formula C14H11ClNO2, charge -1, mass 260.699; SMILES Cc1c(Cl)cccc1Nc1ccccc1C(=O)[O-]; InChIKey YEZNLOUZAIOMLT-UHFFFAOYSA-M; synonyms 2-[(3-chloro-2-methylphenyl)amino]benzoic acid; N-(2-methyl-3-chlorophenyl)anthranilic acid; N-(3-chloro-2-methylphenyl)anthranilic acid; N-(3-chloro-o-tolyl)-anthranilic acid; acide tolfenamique; acido tolfenamico; acidum tolfenamicum; tolfenamic acid; MetaCyc CPD-25186
parecoxib (cpd47109): formula C19H17N2O4S, charge -1, mass 370.422; SMILES CCC(=O)[N-]S(=O)(=O)c1ccc(-c2c(-c3ccccc3)noc2C)cc1; InChIKey TZRHLKRLEZJVIJ-UHFFFAOYSA-M; synonyms N-((p-(5-methyl-3-phenyl-4-isoxazolyl)phenyl)sulfonyl)propionamide; N-{[4-(5-methyl-3-phenyl-1,2-oxazol-4-yl)phenyl]sulfonyl}propanamide; SC 69124; SC-69124; parecoxibum; MetaCyc CPD-25148
mavacoxib (cpd47110): formula C16H11F4N3O2S, charge 0, mass 385.335; SMILES NS(=O)(=O)c1ccc(-n2nc(C(F)(F)F)cc2-c2ccc(F)cc2)cc1; InChIKey TTZNQDOUNXBMJV-UHFFFAOYSA-N; synonyms 4-[5-(4-fluorophenyl)-3-(trifluoromethyl)-1H-pyrazol-1-yl]benzenesulfonamide; PHA 739,521; PHA-739521; mavacoxibum; MetaCyc CPD-25108
tiaprofenate (cpd47111): formula C14H11O3S, charge -1, mass 259.299; SMILES CC(C(=O)[O-])c1ccc(C(=O)c2ccccc2)s1; InChIKey GUHPRPJDBZHYCJ-UHFFFAOYSA-M; synonyms 2-(5-benzoyl-thiophen-2-yl)-propionic acid; 2-(5-benzoylthiophen-2-yl)propanoic acid; 2-(5-benzyl-2-thienyl)propionsaeure; 5-benzoyl-alpha-methyl-2-thiopheneacetic acid; 5-benzoyl-alpha-methylthiophene-2-acetic acid; acide tiaprofenique; acido tiaprofenico; acidum tiaprofenicum; MetaCyc CPD-25092
mofebutazone (cpd47112): formula C13H15N2O2, charge -1, mass 232.282; SMILES CCCCc1c(O)[n-]n(-c2ccccc2)c1=O; InChIKey JRUAZVDNROZFQC-UHFFFAOYSA-M; synonyms 1-phenyl-4-butyl-3,5-pyrazolidinedione; 2 Fdbp; 2-phenyl-3,5-dihydroxy-4-butylpyrazolidine; 4-butyl-1-phenyl-3,5-dioxopyrazolidine; 4-butyl-1-phenyl-3,5-pyrazolidinedione; 4-butyl-1-phenylpyrazolidine-3,5-dione; mofebutazona; mofebutazonum; MetaCyc CPD-25074
fenbufen (cpd47114): formula C16H13O3, charge -1, mass 253.277; SMILES O=C([O-])CCC(=O)c1ccc(-c2ccccc2)cc1; InChIKey ZPAKPRAICRBAOD-UHFFFAOYSA-M; synonyms 3-(4-biphenylylcarbonyl)propionic acid; 3-(4-phenylbenzoyl)propionic acid; 4-(4-biphenylyl)-4-oxobutyric acid; 4-[1,1'-biphenyl-4-yl]-4-oxobutanoic acid; 4-biphenyl-4-yl-4-oxobutanoic acid; gamma-oxo(1,1'-biphenyl)-4-butanoic acid; MetaCyc CPD-25057
sodium meclofenamate monohydrate (cpd47115): formula C14H12Cl2NNaO3, mass 336.15; synonyms Lenidolor; Meclodol; Meclomen; meclofenamate sodium; sodium meclofenamate; MetaCyc CPD-25161
(R)-etodolac (cpd47116): formula C17H20NO3, charge -1, mass 287.358; SMILES CCc1cccc2c3c([nH]c12)[C@@](CC)(CC(=O)[O-])OCC3; InChIKey NNYBQONXHNTVIJ-QGZVFWFLSA-M; synonyms (-)-[1,8-diethyl-1,3,4,9-tetrahydropyrano[3,4-b]indol-1-yl]acetic acid; (-)-etodolac; (R)-(-)-etodolac; [(1R)-1,8-diethyl-1,3,4,9-tetrahydropyrano[3,4-b]indol-1-yl]acetic acid; MetaCyc CPD-25145
isoxicam (cpd47117): formula C14H12N3O5S, charge -1, mass 335.334; SMILES Cc1cc(NC(=O)[C-]2C(=O)c3ccccc3S(=O)(=O)N2C)no1; InChIKey VUHDJSMCOALOMW-UHFFFAOYSA-N; synonyms 4-hydroxy-2-methyl-N-(5-methyl-1,2-oxazol-3-yl)-2H-1,2-benzothiazine-3-carboxamide 1,1-dioxide; 4-hydroxy-2-methyl-N-(5-methyl-3-isoxazolyl)-2H-1,2-benzothiazine-3-carboxamide-1,1-dioxide; 4-hydroxy-3-(5-methyl-3-isoxazolylcarbamoyl)-2-methyl-2H-1,2-benzothiazine 1,1-dioxide; BRN 0577221; EINECS 252-084-5; Maxicam; N-(5-methyl-3-isoxazolyl)-4-hydroxy-2-methyl-2H-1,2-benzthiazine-3-carboxamide 1,1-dioxide; UNII-8XU734C4NG; MetaCyc CPD-25105
loxoprofen sodium hydrate (cpd47118): formula C15H21NaO5, mass 304.318; synonyms alpha-methyl-4-((2-oxocyclopentyl)methyl)benzeneacetate sodium salt dihydrate; loxoprofen sodium dihydrate; sSodium 2-(4-(2-oxocyclopentylmethyl)phenyl)propionate dihydrate; sodium 2-{4-[(2-oxocyclopentyl)methyl]phenyl}propanoate--water (1/2); MetaCyc CPD-25089
bumadizone (cpd47119): formula C19H21N2O3, charge -1, mass 325.386; SMILES CCCCC(C(=O)[O-])C(=O)N(Nc1ccccc1)c1ccccc1; InChIKey FLWFHHFTIRLFPV-UHFFFAOYSA-M; synonyms 2-[(1,2-diphenylhydrazino)carbonyl]hexanoic acid; Bumadizon; Butylmalonic acid mono(1,2-diphenylhydrazide); bumadizona; bumadizonum; bumazidone; n-Butylmalonic acid N,N'-diphenylhydrazide; MetaCyc CPD-25071
5-(aminomethyl)-3,4-dihydro-2H-pyrrole-2-carboxylate (cpd47120): formula C6H10N2O2, charge 0, mass 142.157; SMILES [NH3+]CC1=NC(C(=O)[O-])CC1; InChIKey XVNABBBEVSNESB-UHFFFAOYSA-N; MetaCyc CPD-24777; reaction: 5-oxo-L-lysine => H2O + H+ + 5-(aminomethyl)-3,4-dihydro-2H-pyrrole-2-carboxylate (rxn57242)
bendazac (cpd47121): formula C16H13N2O3, charge -1, mass 281.29; SMILES O=C([O-])COc1nn(Cc2ccccc2)c2ccccc12; InChIKey BYFMCKSPFYVMOU-UHFFFAOYSA-M; synonyms BRN 0893958; EINECS 243-569-2; Iwazac; UNII-G4AG71204O; [(1-benzyl-1H-indazol-3-yl)oxy]acetic acid; bendazaco; bendazacum; bendazolic acid; MetaCyc CPD-25054
sertaconazole (cpd47122): formula C20H16Cl3N2OS, charge 1, mass 437.77; SMILES Clc1ccc(C(Cn2cc[nH+]c2)OCc2csc3c(Cl)cccc23)c(Cl)c1; InChIKey JLGKQTAYUIMGRK-UHFFFAOYSA-O; synonyms (+-)-1-(2,4-Dichloro-beta-((7-chlorobenzo(b)thien-3-yl)methoxy)phenethyl)imidazole; (+-)-sertaconazole; (RS)-sertaconazole; 1-(2-((7-Chlorobenzo(b)thien-3-yl)methoxy)-2-(2,4-dichlorophenyl)ethyl)-1H-imidazole; 7-Chloro-3-(1-(2,4-dichlorophenyl)-2-(1H-imidazol-1-yl)ethoxy-methyl)benzo(b)thiophene; rac-1-{2-[(7-chloro-1-benzothiophen-3-yl)methoxy]-2-(2,4-dichlorophenyl)ethyl}-1H-imidazole; rac-sertaconazole; racemic sertaconazole; MetaCyc CPD-25202
loxoprofen (cpd47123): formula C15H17O3, charge -1, mass 245.297; SMILES CC(C(=O)[O-])c1ccc(CC2CCCC2=O)cc1; InChIKey YMBXTVYHTMGZDW-UHFFFAOYSA-M; synonyms (+-)-((2-oxocyclopentyl)methyl)hydratropic acid; 2-{4-[(2-oxocyclopentyl)methyl]phenyl}propanoic acid; loxoprofene; loxoprofeno; loxoprofenum; MetaCyc CPD-25158
stibogluconate (cpd47124): formula C12H18O17Sb2, charge -2, mass 676.776; SMILES O=C([O-])[C@@H]1[O][Sb]2([OH])([O][Sb]34([OH])[O][C@H]([C@H](O)CO)[C@H]([O]3)[C@H](C(=O)[O-])[O]4)[O][C@H]([C@H](O)CO)[C@@H]1[O]2; InChIKey QRPUFNQDHJVURB-XCCFGPONSA-K; MetaCyc CPD-24383
cimicoxib (cpd47125): formula C16H13ClFN3O3S, charge 0, mass 381.808; SMILES COc1ccc(-c2c(Cl)ncn2-c2ccc(S(N)(=O)=O)cc2)cc1F; InChIKey KYXDNECMRLFQMZ-UHFFFAOYSA-N; synonyms 4-[4-chloro-5-(3-fluoro-4-methoxyphenyl)-1H-imidazol-1-yl]benzenesulfonamide; UR-8880; MetaCyc CPD-25102